Differential expression of a core set of genes whose products comprise a functional interactome is an underlying feature of chronically wounded RPE cells
Restoration of mesenchymal retinal pigmented epithelial cells by TGFβ pathway inhibitors: implications for age-related macular degeneration. Monte J. Radeke, et al. Genome Med. 2015;7(1):58. PMC4491894, Fig. 3

Differential expression of a core set of genes whose products comprise a functional interactome is an underlying feature of chronically wounded RPE cells. The 565 genes with two-fold or greater differences in expression between 3-day P0 and P5 cultures were analyzed using STRING 9.1 to identify genes whose products have experimentally determined protein-protein interactions (Experimental) or are part of a common curated pathway (Knowledge) and the resulting interactome was rendered using Cytoscape 3.0.2. The interactome is segregated into two sub-modules, one enriched for gene products involved in the cell cycle and the other for genes that are often associated with the response to wound stimuli. The line color indicates the nature of the connection with direct protein-protein interactions taking precedence over common pathway. The gene node color represents the log2 transformed P5:P0 gene expression ratio as determined by microarray analysis

Automatic matches of the figure's words to Homo sapiens gene names (unchecked): GATM, GLDC, DNA2, GALNT14, MAF, KITLG, TYMS, FHL1, GALNT12, GBP1, FANCA, MAPK11, CCND2, OAS3, MYB, LUM, SERPINE2, SPP1, FHL2, MCM6, USP1, ITGA11, LMO7, BLM, DCN, CLSPN, NCAPH, CENPA, THBS1, NRP2, TGFB2, SPARC, NCAPG, FBN1, VEGFA, VASN, SMC4, LPL, GAS6, THBS2, TGFBI, HMMR, TGFB1, SKA3, TUBB2B, PRKCB, LPCAT3, LTBP1, SHC2, IGFBP7, GSN, DGKI, INHBA, OCLN, MERTK, FN1, SRGN, FST, DNM3, RIPK4, EDNRA, ADAM12, SFRP1, FZD7, PIK3R3, PRSS1, PLCB4, HAPLN1, SLPI, GPR68, LPAR1, NTS, NMU, PMCH, CPE, PCSK7, GAL
